Candidate Homo sapiens genes, from OCR of the figure and alias matching: FOS, SIRT1, KEAP1, RELA, CUL3

Caption: The RA molecular regulation chain surrounding SIRT1. SIRT1 can downregulate NF-κB and MMP1/MMP13, both of which promote the invasion of RA. NF-κB participates in mir-29a-3p/Keap1 and mir-23a-3p/Cul3. They both regulate downstream Nrf2, mediate ARE expression, and produce ROS. On the other hand, BK/B2R/PKCμ Pathway and Nrf2/ARE/ROS pathway can act on downstream MAPK, which can mediate AP-1 and NF-κB, thus forming a closed loop of complex signaling pathways starting from the SIRT1 pathway.
Paper: The role of resveratrol on rheumatoid arthritis: From bench to bedside. Shuyan Sheng, et al. Front Pharmacol. 2022;13:829677. PMC9465647, F1
Pathway figure: Resveratrol on rheumatoid arthritis: From bench to bedside
